A KEGG ortholog group

Reactions catalysed
* beta-D-Fructose 2,6-bisphosphate + H2O <=> D-Fructose 6-phosphate + Orthophosphate (R00763)

Pathways
* Fructose and mannose metabolism (map00051)
* Metabolic pathways (map01100)
* AMPK signaling pathway (map04152)
* Glucagon signaling pathway (map04922)

Functional classification
* Enzymes > 2. Transferases > 2.7  Transferring phosphorus-containing groups > 2.7.1  Phosphotransferases with an alcohol group as acceptor > 2.7.1.105  6-phosphofructo-2-kinase
* Enzymes > 3. Hydrolases > 3.1  Acting on ester bonds > 3.1.3  Phosphoric-monoester hydrolases > 3.1.3.46  fructose-2,6-bisphosphate 2-phosphatase

This ortholog is 6-phosphofructo-2-kinase / fructose-2,6-biphosphatase 1.
KEGG ortholog K19028
Symbol: PFKFB1
EC: 2.7.1.105, 3.1.3.46

Genes in model organisms
* Homo sapiens (human): PFKFB1
* Mus musculus (house mouse): Pfkfb1
* Rattus norvegicus (rat): Pfkfb1
* Danio rerio (zebrafish): si:dkey-96f10.1, pfkfb1

Cross-references
* GO: 0003873 0004331

References
* Batra RS et al. Molecular cloning and tissue-specific expression of mouse kidney 6-phosphofructo-2-kinase/fructose-2,6-bisphosphatase. FEBS Lett 393:167-73 (1996) PMID:8814283
